3-Phenylcatechol (cpd01661) in ModelSEED biochemistry

formula C12H10O2, charge 0, mass 186.0; SMILES Oc1cccc(-c2ccccc2)c1O; InChIKey YKOQAAJBYBTSBS-UHFFFAOYSA-N

Synonyms: (1,1'-biphenyl)-2,3-diol; 2, 3-dihydroxybiphenyl; 2,3-Dihydroxybiphenyl; 2,3-biphenyldiol; 2,3-dihydroxybiphenyl; 3-phenylpyrocatechol; BIPHENYL-2,3-DIOL; Biphenyl-2,3-diol

KEGG C02526; MetaCyc BIPHENYL-23-DIOL; ChEBI 16205

Formed in:
- NADH + O2 + H+ + 2-Biphenylol => H2O + NAD + 3-Phenylcatechol (rxn02786, EC 1.14.13.44)
- NAD + cis-2,3-Dihydro-2,3-dihydroxybiphenyl => NADH + H+ + 3-Phenylcatechol (rxn03554, EC 1.3.1.56)
Consumed in:
- O2 + 3-Phenylcatechol => H+ + 2,6-Dioxo-6-phenylhexa-3-enoate (rxn02478, EC 1.13.11.39)
- O2 + 3-Phenylcatechol => H+ + 2-hydroxy-6-oxo-6-phenyl-2,4-hexadienoate (rxn19238, EC 1.13.11.39)